MNXR177990: sorbose dehydrogenase

Reaction: alpha-L-sorbopyranose (MNXM1364097) + Acceptor (MNXM8975) = a reduced two electron carrier (MNXM36) + 5-dehydro-D-fructose (MNXM855)
Not balanced or not checked.
Compounds:
- alpha-L-sorbopyranose (MNXM1364097; chebi:10295), C6H12O6, charge 0, SMILES OC[C@@]1(O)OC[C@H](O)[C@@H](O)[C@@H]1O
- Acceptor (MNXM8975; keggC:C00028)
- a reduced two electron carrier (MNXM36; metacycM:Donor-H2), H4*, charge 0, SMILES [H][*]([H])([H])[H]
- 5-dehydro-D-fructose (MNXM855; chebi:17011), C6H10O6, charge 0, SMILES O=C(CO)[C@@H](O)[C@H](O)C(=O)CO
EC numbers: 1.1.99.12 (sorbose dehydrogenase)

The same reaction in each source database:
- ModelSEED rxn27206 (sorbose dehydrogenase; L-sorbose:(acceptor) 5-oxidoreductase; L-sorbose:acceptor 5-oxidoreductase; SORBOSE-DEHYDROGENASE-RXN.c): L-Sorbose + Acceptor = 5-Dehydro-D-fructose + Donor-H2
